Increase, Ovarian somatic cell apoptosis
Key event 1776, AOP-Wiki

Level of organisation: Cellular
Upstream events: Increase, Caspase transcription
Downstream events: Increase, Ovarian follicle breakdown

Part of:
- DNA methyltransferase inhibition leading to population decline (2) (AOP 337, as key event)
- DNA methyltransferase inhibition leading to population decline (4) (AOP 339, as key event)